Organism: Homo sapiens

Complexes listed under this subunit:
- [this subunit] x2 [PDB; PDB:6gme]
- HT_SC_Cluster302: HRC, [this subunit], IWS1 [Compleat]
- Iws1:Spt6:CTD complex: [this subunit], IWS1, SETD2 [SIGNOR]

Subunit: SUPT6H